Reaction: 2 H2O + PSB-170621A <-> 2 Phosphate + PSB-170621B (SABIO-RK)

Homo sapiens: apyrase (EC 3.6.1.5).
  - H2O + PSB-170621A => PSB-170621B + Phosphate; rate law Michaelis-Menten; pH 7.4, 37 °C; Km(PSB-170621A) 1.96e-05 ± 3.7e-06 M, concentration(unknown compound) 0.0004 mg/ml, kcat/Km(PSB-170621A) 6070 M^-1 s^-1, kcat 0.119 ± 0.012 s^-1, concentration(PSB-170621A) 1e-06 to 0.0002 M
  - H2O + PSB-170621A => PSB-170621B + Phosphate; rate law Competitive inhibition; pH 7.4, 37 °C; concentration(unknown compound) 0.0004 mg/ml, concentration(ARL67156) 1e-09 to 0.001 M, Ki(ARL67156) 5.39e-06 ± 4.3e-07 M, concentration(PSB-170621A) 5e-07 M
  - PSB-170621A + H2O => PSB-170621B + Phosphate; rate law Noncompetitive inhibition; pH 7.4, 37 °C; Ki(PSB-POM141) 4.56e-08 ± 2.3e-09 M, concentration(PSB-170621A) 5e-07 M, concentration(unknown compound) 0.0004 mg/ml, concentration(PSB-POM141) 1e-09 to 0.001 M
  - H2O + PSB-170621A => Phosphate + PSB-170621B; rate law Noncompetitive inhibition; pH 7.4, 37 °C; concentration(PSB-170621A) 5e-07 M, concentration(Cibacron blue 3GA) 1e-09 to 0.001 M, Ki(Cibacron blue 3GA) 6.25e-06 ± 9e-07 M, concentration(unknown compound) 0.0004 mg/ml
  - H2O + PSB-170621A => PSB-170621B + Phosphate; rate law Competitive inhibition; recombinant; pH 7.4, 37 °C; concentration(unknown compound) 0.003 mg/ml, concentration(PSB-170621A) 5e-07 M, concentration(ARL67156) 1e-09 to 0.001 M, Ki(ARL67156) 8.38e-06 ± 2.75e-06 M
  - PSB-170621A + H2O => PSB-170621B + Phosphate; rate law Noncompetitive inhibition; recombinant; pH 7.4, 37 °C; concentration(unknown compound) 0.003 mg/ml, concentration(PSB-170621A) 5e-07 M, concentration(PSB-POM141) 1e-09 to 0.001 M, Ki(PSB-POM141) 3.53e-07 ± 5.5e-08 M
  - PSB-170621A + H2O => PSB-170621B + Phosphate; rate law Noncompetitive inhibition; recombinant; pH 7.4, 37 °C; concentration(unknown compound) 0.003 mg/ml, Ki(Cibacron blue 3GA) 1.64e-06 ± 4.9e-07 M, concentration(Cibacron blue 3GA) 1e-09 to 0.001 M, concentration(PSB-170621A) 5e-07 M
  - H2O + PSB-170621A => Phosphate + PSB-170621B; rate law Uncompetitive inhibition; recombinant; pH 9, 37 °C; Ki(Levamisole) 2.53e-05 ± 2.4e-06 M, concentration(PSB-170621A) 5e-07 M, concentration(unknown compound) 0.004 mg/ml, concentration(Levamisole) 1e-09 to 0.001 M
  - PSB-170621A + H2O => Phosphate + PSB-170621B; rate law Competitive inhibition; recombinant; pH 9, 37 °C; Ki(PSB-POM141) 7.89e-06 ± 4.1e-07 M, concentration(PSB-POM141) 1e-09 to 0.001 M, concentration(PSB-170621A) 5e-07 M, concentration(unknown compound) 0.004 mg/ml
  - PSB-170621A + H2O => Phosphate + PSB-170621B; rate law Noncompetitive inhibition; recombinant; pH 9, 37 °C; concentration(PSB-170621A) 5e-07 M, concentration(unknown compound) 0.004 mg/ml, Ki(Theophylline) 7.09e-05 ± 1e-07 M, concentration(Theophylline) 1e-09 to 0.001 M
  - H2O + PSB-170621A => PSB-170621B + Phosphate; rate law Michaelis-Menten; recombinant; pH 7.4, 37 °C; concentration(PSB-170621A) 1e-06 to 0.0002 M, kcat 0.00494 s^-1, concentration(unknown compound) 0.025 mg/ml, kcat/Km(PSB-170621A) 89 M^-1 s^-1, Km(PSB-170621A) 5.55e-05 M
  - PSB-170621A + H2O => Phosphate + PSB-170621B; rate law Michaelis-Menten; recombinant; pH 7.4, 37 °C; Km(PSB-170621A) 1.33e-05 M, concentration(unknown compound) 0.0098 mg/ml, concentration(PSB-170621A) 1e-06 to 0.0002 M, kcat 0.0225 s^-1, kcat/Km(PSB-170621A) 1690 M^-1 s^-1
  - H2O + PSB-170621A => PSB-170621B + Phosphate; rate law Michaelis-Menten; recombinant; pH 7.4, 37 °C; concentration(PSB-170621A) 1e-06 to 0.0002 M, kcat 0.0387 s^-1, Km(PSB-170621A) 0.000105 M, concentration(unknown compound) 0.022 mg/ml, kcat/Km(PSB-170621A) 369 M^-1 s^-1
  - H2O + PSB-170621A => PSB-170621B + Phosphate; rate law Michaelis-Menten; recombinant; pH 9, 37 °C; kcat/Km(PSB-170621A) 53.1 M^-1 s^-1, kcat 0.00199 s^-1, concentration(PSB-170621A) 1e-06 to 0.0002 M, concentration(unknown compound) 0.028 mg/ml, Km(PSB-170621A) 3.75e-05 M
  - H2O + PSB-170621A => PSB-170621B + Phosphate; rate law Michaelis-Menten; recombinant; pH 9, 37 °C; concentration(unknown compound) 0.03 mg/ml, kcat/Km(PSB-170621A) 22.1 M^-1 s^-1, Km(PSB-170621A) 4.76e-05 M, kcat 0.00105 s^-1, concentration(PSB-170621A) 1e-06 to 0.0002 M
  - H2O + PSB-170621A => PSB-170621B + Phosphate; rate law Michaelis-Menten; recombinant; pH 9, 37 °C; concentration(PSB-170621A) 1e-06 to 0.0002 M, kcat/Km(PSB-170621A) 1980 M^-1 s^-1, concentration(unknown compound) 0.001 mg/ml, kcat 0.0248 s^-1, Km(PSB-170621A) 1.25e-05 M
Mus musculus: apyrase (EC 3.6.1.5).
  - H2O + PSB-170621A => PSB-170621B + Phosphate; rate law Michaelis-Menten; pH 7.4, 37 °C; Km(PSB-170621A) 2.33e-05 ± 2.6e-06 M, kcat/Km(PSB-170621A) 6090 M^-1 s^-1, concentration(unknown compound) 0.0004 mg/ml, kcat 0.142 ± 0.022 s^-1, concentration(PSB-170621A) 1e-06 to 0.0002 M
Rattus norvegicus: apyrase (EC 3.6.1.5).
  - PSB-170621A + H2O => PSB-170621B + Phosphate; rate law Michaelis-Menten; pH 7.4, 37 °C; concentration(unknown compound) 0.0004 mg/ml, Km(PSB-170621A) 1.85e-05 ± 4.4e-06 M, kcat 0.104 ± 0.012 s^-1, kcat/Km(PSB-170621A) 5620 M^-1 s^-1, concentration(PSB-170621A) 1e-06 to 0.0002 M